Pathway figure: Schematics of photocatalytic hydrogen evolution (PHE) systems and electron transfer pathways in donor–acceptor-structured carbon nitride (CN)
Paper: Solar hydrogen production through ambient-pressure seawater splitting. Kui Li, et al. Nat Commun. 2026;17(NA). PMC13022435, F1

Caption: a Schematic illustration of PHE systems operated under negative (Labsolar IIIAG, Beijing Perfectlight Technology Co., Ltd.) and ambient pressures. b Electron transfer between CN and acceptor or donor units. c Electron transfer between CN and donor unit via π-bridges. d Molecular structures and electrostatic surface potential (ESP) distributions of UCN and UPy frameworks (UPy1, UPy2, and UPy3). The blue, gray, and white spheres denote the N, C, and H atoms, respectively
